A KEGG ortholog group

## Functional classification
* KEGG Orthology (KO) > Brite Hierarchies > Protein families: genetic information processing > Ubiquitin system
* Ubiquitin system > Ubiquitin ligases (E3) > Multi subunit type E3 > SCF complex > Target recognizing subunit (F-box)

Name of this ortholog: LOV kelch protein 2
KEGG ortholog K12117
Symbol: LKP2

## Genes in model organisms
* Arabidopsis thaliana (thale cress): LKP2

## References
* Schultz TF et al. A role for LKP2 in the circadian clock of Arabidopsis. Plant Cell 13:2659-70 (2001) PMID:11752379
